Possible Homo sapiens genes, matched automatically to the figure's text: NOTCH1, NOTCH3, CSHL1, SGCG, TCEA1, NOTCH2, NOTCH4

Caption: During maturation Notch undergoes Furin-dependent S1 cleavage. Following interaction with Delta, Notch undergoes metalloprotease-dependent S2 cleavage. The Notch Extracellular Domain (NECD) is released and the Notch Extracellular Truncated (NEXT) fragment that remains is a substrate for a gamma-secretase complex that releases the Notch Intracellular Domain (NICD). NICD functions as a transcriptional activator in a complex with CSL proteins and Mastermind (MAM) to activate target hairy E(spl) related (her) genes.
Paper: WHY IS DELTA ENDOCYTOSIS REQUIRED FOR EFFECTIVE ACTIVATION OF NOTCH?. Ajay Chitnis. Dev Dyn. ;235(4):886-894. PMC3423086, Figure 1
Pathway figure: WHY IS DELTA ENDOCYTOSIS REQUIRED FOR EFFECTIVE ACTIVATION OF NOTCH?
